Riboflavin (vitamin B2) biosynthesis pathway
Comprehensive genomic and metabolomic profiling of Weissella confusa UTNCys2-2 highlights bioactive potential. Gabriela N. Tenea, et al. Front Microbiol. 2026 Feb 27;17(NA). PMC12982343, F6

Riboflavin (vitamin B2) biosynthesis pathway. The diagram illustrates the key steps in the riboflavin biosynthetic pathway, beginning with GTP and ending in riboflavin and its coenzyme derivatives (FMN/FAD). Green nodes represent genes detected in the UTNCys2-2 genome (e.g., ribBA, ribE), highlighting the strain’s capacity to synthesize riboflavin de novo. Gray nodes indicate intermediate metabolites or steps

Text mining of the figure suggests these Homo sapiens genes: BRCA2, FANCD2, PSEN1, FMN1, NEUROD1, TUBB4B, MTG1
